stu-12 (WB:WBGene00006297)
GO-CAM causal activity model. Organism: Caenorhabditis elegans.

Annotated activities:
- WBGene00006297 acts causally upstream of or within mitotic cell cycle [mutant phenotype: PMID 9649522]
- WBGene00006297 acts causally upstream of or within embryo development ending in birth or egg hatching [mutant phenotype: PMID 9649522]